Organism: Homo sapiens
EC: 2.4.2.30, 2.4.2.-
Location: Nucleus; Cytoplasm; Golgi apparatus membrane; Peripheral membrane protein; Chromosome; telomere (Potential)
General function: Involved in NAD+ ADP-ribosyltransferase activity
Specific function: Poly-ADP-ribosyltransferase involved in various processes such as Wnt signaling pathway, telomere length and vesicle trafficking. Acts as an activator of the Wnt signaling pathway by mediating poly-ADP-ribosylation of AXIN1 and AXIN2, 2 key components of the beta-catenin destruction complex: poly-ADP-ribosylated target proteins are recognized by RNF146, which mediates their ubiquitination and subsequent degradation. Also mediates poly-ADP-ribosylation of BLZF1 and CASC3, followed by recruitment of RNF146 and subsequent ubiquitination. Mediates poly-ADP-ribosylation of TERF1, thereby contributing to the regulation of telomere length. May also regulate vesicle trafficking and modulate the subcellular distribution of SLC2A4/GLUT4-vesicles.
Domains: Ank (PF00023), SAM_2 (PF07647), PARP (PF00644)

## Reactions
NAD+(ADP-D-ribosyl)(n)-acceptor = Niacinamide + (ADP-D-ribosyl)(n + 1)-acceptor (experimental data)

## Associated metabolites
NAD; Niacinamide; NADH

## Gene Ontology
Biological process: protein polyubiquitination; multicellular organism growth; regulation of multicellular organism growth; Wnt receptor signaling pathway; protein localization to chromosome, telomeric region; protein auto-ADP-ribosylation; positive regulation of canonical Wnt receptor signaling pathway; positive regulation of telomere maintenance via telomerase
Cellular component: Golgi membrane; perinuclear region of cytoplasm; pericentriolar material; nuclear chromosome, telomeric region; nuclear envelope
Function: catalytic activity; transferase activity; nad+ adp-ribosyltransferase activity; transferase activity, transferring pentosyl groups; transferase activity, transferring glycosyl groups
Molecular function: NAD+ ADP-ribosyltransferase activity; metal ion binding

## References
PMID 14702039, PMID 15164054, PMID 11205898, PMID 11294570, PMID 11278563, PMID 11454873, PMID 11802774, PMID 11739745

Protein: Tankyrase-2 (gene TNKS2, UniProt Q9H2K2, HMDBP00901, locus 10q23.3); also called Poly [ADP-ribose] polymerase 5B, TANK2, TNKS-2, TRF1-interacting ankyrin-related ADP-ribose polymerase 2, Tankyrase II, Tankyrase-like protein, Tankyrase-related protein, ADP-ribosyltransferase diphtheria toxin-like 6, ARTD6